Regulon: MalR1 regulon
Species: Clostridium novyi NT
Database: RegPrecise 3
Biological process: Maltose utilization; Maltodextrin utilization
Effector: Maltose
Regulator family: LacI
Regulator locus tag: NT01CX_0963
Regulog: MalR1 - Clostridia-1
Regulator type: Transcription factor
Regulation mode: repressor
Size: 8 genes in 1 operons
Method: comparative genomics reconstruction; positions are relative to the first gene's start codon

Regulated operons:
- malR1-malK-malE-malF-malG-malZ-malQ-glgP. Site: TACCAGTAACGTTTCCAAAA at -75 (score 6.1). Genes: malR1 (NT01CX_0963): Maltose/maltodextrin utilization transcriptional regulator MalR1, LacI family; malK (NT01CX_0964): Maltose/maltodextrin transporter, ATP-binding protein; malE (NT01CX_0965): Maltose/maltodextrin ABC transporter, substrate-binding protein; malF (NT01CX_0966): Maltose/maltodextrin ABC transporter, permease protein 2; malG (NT01CX_0967): Maltose/maltodextrin ABC transporter, permease protein 1; malZ (NT01CX_0968): Alpha-glucosidase (EC 3.2.1.20); malQ (NT01CX_0969): 4-alpha-glucanotransferase (amylomaltase) (EC 2.4.1.25); glgP (NT01CX_0970): Maltodextrin phosphorylase (EC 2.4.1.1).
